Glycan: (Gal)6 (GlcNAc)8 (LFuc)1 (Man)3 (Neu5Ac)4 (Asn)1
KEGG glycan G10972

[Properties]
- Mass: 4396 (Asn)
- Composition: (Gal)6 (GlcNAc)8 (LFuc)1 (Man)3 (Neu5Ac)4 (Asn)1

[Cross-references]
- CCSD
- GlyTouCan: G59742GY
- JCGGDB: JCGG-STR029353
